Relations of Homo sapiens MAGED1 in Comparative Toxicogenomics Database, through Pathway Commons
Pathway Commons computed the links between genes from records about chemicals. Many just mean that two genes share a chemical or a treatment in the cited papers.

MAGED1 has its expression controlled by PPARA [PMID 19710929].
MAGED1 is affected by Aflatoxin B2 alpha [PMID 30157460]; FR900359 [PMID 37730182]; acrylamide [PMID 32763439]; aflatoxin B1 [PMID 27153756, 30157460]; all-trans-retinoic acid [PMID 33167477]; aristolochic acid A [PMID 33212167]; azathioprine [PMID 22623647]; benzo[a]pyrene [PMID 19770486, 21632981, 26238291, 27901495]; benzo[e]pyrene [PMID 30157460]; beta-naphthoflavone [PMID 32858204]; bisphenol A [PMID 25912373, 30903817]; chloropicrin [PMID 26352163]; cisplatin [PMID 27392435]; cobalt dichloride [PMID 19320972, 19376846]; columbamine [PMID 23124089]; copper(II) sulfate [PMID 19549813]; cyclosporin A [PMID 20106945, 21632981, 25562108, 27989131]; dexamethasone [PMID 25047013]; dicrotophos [PMID 28302478]; disodium selenite [PMID 18175754]; menadione [PMID 20044591]; methapyrilene [PMID 30157460]; microcystin-LR [PMID 29518473]; paracetamol [PMID 29067470, 33387578]; phenobarbital [PMID 19159669].
MAGED1 is affected by pirinixic acid [PMID 19710929]; quercetin [PMID 21632981]; silicon dioxide [PMID 25895662]; valproic acid [PMID 23179753, 25979313, 29154799].